FKBP-type 22 kDa peptidyl-prolyl cis-trans isomerase (fklB, b4207, UniProt P0A9L3); also called FKBP22, PPIase, Rotamase

Organism: Escherichia coli K-12 MG1655
EC: 5.2.1.8
Location: Cytoplasm. Periplasm.
General function: Posttranslational modification, protein turnover, chaperones
Specific function: PPIases accelerate the folding of proteins. It catalyzes the cis-trans isomerization of proline imidic peptide bonds in oligopeptides

Reactions
Peptidylproline (omega = 180) <=> Peptidylproline (omega = 0)

Gene Ontology
Process: cellular protein metabolic process; macromolecule metabolic process; metabolic process; protein folding; protein metabolic process

References
PMID 9278503, PMID 7610040, PMID 16738553, PMID 9298646, PMID 8703024